Kinetic measurements of one enzymatic reaction
Rattus norvegicus: 3(or 17)beta-hydroxysteroid dehydrogenase (EC 1.1.1.51), Akr1c12 (Q2MHD9). Source: Molecular cloning of a novel type of rat cytoplasmic 17beta-hydroxysteroid dehydrogenase distinct from the type 5 isozyme (PMID 16788056).
  forward direction; tissue liver; IC50(NADH) 0.00011 M, concentration(NAD+) 0.001 M, concentration((S)-(+)-1,2,3,4-Tetrahydro-1-naphthol) 0.001 M
  forward direction; tissue liver; inhibited by NADPH; concentration(NAD+) 0.001 M, IC50(NADPH) 0.00018 M, concentration((S)-(+)-1,2,3,4-Tetrahydro-1-naphthol) 0.001 M
  forward direction; tissue liver; rate law Michaelis-Menten; recombinant; pH 7.4, 25 °C; kcat 0.75 s^-1, Km((S)-(+)-1,2,3,4-Tetrahydro-1-naphthol) 0.000168 M, concentration(NAD+) 0.001 M, kcat/Km((S)-(+)-1,2,3,4-Tetrahydro-1-naphthol) 4500 M^-1 s^-1

Reaction: NAD+ + (S)-(+)-1,2,3,4-Tetrahydro-1-naphthol <-> NADH + H+ + (S)-(+)-2,3,4-Trihydro-1-naphtone (SABIO-RK)